Regulon: DVUA0057 regulon
Species: Desulfovibrio vulgaris str. Miyazaki F
Database: RegPrecise 3
Biological process: Biofilm formation
Regulator family: Fis
Regulator locus tag: DvMF_0670
Regulog: DVUA0057 - Desulfovibrionales
Regulator type: Transcription factor
Size: 5 genes in 4 operons
Method: comparative genomics reconstruction; positions are relative to the first gene's start codon

Regulated operons:
- DvMF_0693. Sites: TGTCGGAAAAGACAACA at -257 (score 4.6); TGTCGGATAGATTAACA at -169 (score 4.6). Genes: DvMF_0693: protein of unknown function DUF1555.
- DvMF_0694. Site: TGTCGGAATTCCTGACA at -109 (score 5.1). Genes: DvMF_0694: protein of unknown function DUF1555.
- DvMF_0691. Sites: TGTCGAGAGAATTTACA at -543 (score 4.3); TGTCGGATTTTCCGACA at -524 (score 5.4). Genes: DvMF_0691: PEP-CTERM system TPR-repeat lipoprotein.
- DvMF_1984-DvMF_1985. Site: CGTAAAAAAAGCTGACA at -465 (score 4.3). Genes: DvMF_1984: protein of unknown function DUF81; DvMF_1985: hypothetical membrane protein.
